PKC group
Rattus norvegicus, Phospho.ELM

Substrates and sites (18):
- Acaca (acetyl-CoA carboxylase alpha): S95 KQGRDRKKIDSQRDFTVASPA; PMID 1956339
- Aco1 (aconitase 1): S138 IQVHFNRRADSLQKNQDLEFE; S711 LTPRDFNSYGSRRGNDAIMAR; PMID 8262977
- Add1 (adducin 1): S714 GSDGSPGKSPSKKKKKFRTPS; S724 SKKKKKFRTPSFLKKSKKKSD; PMID 9607561
- Atp1a1 (ATPase Na+/K+ transporting subunit alpha 1): S16 GRDKYEPAAVSEHGDKKSKKA; S23 AAVSEHGDKKSKKAKKERDMD; PMID 7775468
- Gap43 (growth associated protein 43): S41 AHKAATKIQASFRGHITRKKL; PMID 2144585
- Gja1 (gap junction protein, alpha 1): S368 IVDQRPSSRASSRASSRPRPD; PMID 10871288
- Gjb1 (gap junction protein, beta 1): S233 RRSNPPSRKGSGFGHRLSPEY; PMID 2170122
- Glra1 (glycine receptor, alpha 1): S427 IQRAKKIDKISRIGFPMAFLI; PMID 1845981
- Gria1 (glutamate ionotropic receptor AMPA type subunit 1): S710 TEEGMIRVRKSKGKYAYLLES; PMID 8848293
- Gria2 (glutamate ionotropic receptor AMPA type subunit 2): S683 SGSTKEFFRRSKIAVFDKMWT; S717 TAEGVARVRKSKGKYAYLLES; PMID 8848293
- Kcne1 (potassium voltage-gated channel subfamily E regulatory subunit 1): S103 KALFQARVLESFRACYVIENQ; PMID 1553557
- P15127: T1376 NGGKKNGRVLTLPRSNPS; PMID 1956339
- P15823: S394 YTYRPWTRGGSLERSQSRKDS; S400 TRGGSLERSQSRKDSLDDSGS; PMID 9353340
- P30009: S152 ETPKKKKKRFSFKKSFKLSGF; S156 KKKKRFSFKKSFKLSGFSFKK; S163 FKKSFKLSGFSFKKSKKEAGE; PMID 8422248
- Pcyt1a (phosphate cytidylyltransferase 1A, choline): S315 EGKGRMLQAISPKQSPSSSPT; S333 SPTHERSPSPSFRWPFSGKTS; PMID 8144639
- Pld1 (phospholipase D1): S2 MSLRSEARVNTS; T147 IRIPIPTKRHTFRRQNVKEEP; S561 IGKSRKFSKFSLYRQLHRRNL; PMID 10441128, 176960
- Polb (DNA polymerase beta): S44 HKYNAYRKAASVIAKYPHKIK; S55 VIAKYPHKIKSGAEAKKLPGV; PMID 2040602
- Scn2a (sodium voltage-gated channel alpha subunit 2): S1506 KYYNAMKKLGSKKPQKPIPRP; PMID 8396273
